OR2W3 (olfactory receptor, family 2, subfamily W, member 3)
Signalling relations curated in SPIKE. Organism: Homo sapiens.

Member of: Olfactory receptors-F2 (family)